Organism: Homo sapiens

Regulation collected from pathway and interaction resources:
1. AR (Androgen receptor) regulates transcription of [this gene product] [HTRIdb; PMID 20610535]

Intercellular roles and location: intracellular, transmembrane

Target: MIGA1
Identifier: Q8NAN2
Protein name: Mitoguardin 1